Zur regulon
Thermotoga sp. RQ2, RegPrecise 3

Biological process: Zinc homeostasis
Effector: Zinc ion, (Zn2+)
Regulator family: FUR
Regulator locus tag: TRQ2_0825
Regulog: Zur - Thermotogales
Regulator type: Transcription factor
Regulation mode: repressor
Size: 6 genes in 1 operons
Method: comparative genomics reconstruction; positions are relative to the first gene's start codon

Regulated operons:
- zur-znuA-znuC-znuB-znuR-znuS. Site: TTGCAAATGCTTTGCATTTGCAG at -31 (score 7). Genes: zur (TRQ2_0825): Zinc uptake transcriptional regulator, Fur family; znuA (TRQ2_0824): Zinc uptake ABC transport system, zinc-binding protein; znuC (TRQ2_0823): Zinc uptake ABC transport system, ATP-binding protein; znuB (TRQ2_0822): Zinc uptake ABC transport system, permease protein; znuR (TRQ2_0821): predicted zinc uptake two-component system response regulator, OmpR family; znuS (TRQ2_0820): predicted zinc uptake two-component system histidine kinase.
